# CALCR+RAMP2
Organism: Homo sapiens

Ligands in cell-cell communication lists:
IAPP (Islet amyloid polypeptide): listed by CellChatDB v2, CellPhoneDB v5, OmniPath ligrecextra; IAPP signalling; secreted signaling; Signaling by Amylin; ligand-receptor; PMID 28149534
ADM (Pro-adrenomedullin): listed by CellChatDB v2, ICELLNET v2; ADM signalling; secreted signaling; PMID 33462236, 15692146, 12565884
CALCA (Calcitonin gene-related peptide 1): listed by CellChatDB v2; CALC signalling; secreted signaling; PMID 30741933, 18599553
CALCB (Calcitonin gene-related peptide 2): listed by CellChatDB v2; CALC signalling; secreted signaling; PMID 30741933, 18599553